# lipid As

SwissLipids class SLM:000782239.
Parent class: aminoacylsugars
ChEBI: CHEBI:25051
Lipid structures in the class: 1